Reaction: Reduced acceptor + betaine aldehyde = Acceptor + choline
Not balanced or not checked.
Compounds:
- Reduced acceptor (MNXM1102419; keggC:C00030)
- betaine aldehyde (MNXM457; chebi:15710), C5H12NO, charge 1, SMILES C[N+](C)(C)CC=O
- Acceptor (MNXM8975; keggC:C00028)
- choline (MNXM90; chebi:15354), C5H14NO, charge 1, SMILES C[N+](C)(C)CCO

The same reaction in each source database:
- KEGG: Choline + Acceptor <=> Betaine aldehyde + Reduced acceptor

Names: choline:acceptor 1-oxidoreductase; choline dehydrogenase
EC numbers: 1.1.99.1 (choline dehydrogenase)
Source identifiers: KEGG R01025
MetaNetX MNXR106794
